Relations of Homo sapiens SLC6A5 in Comparative Toxicogenomics Database, through Pathway Commons

SLC6A5 is affected by Arsenic Trioxide [PMID 15761015]; N(alpha)-methyl-L-tryptophan [PMID 31054353]; arsenite(3-) [PMID 23974009]; benzo[a]pyrene [PMID 27901495]; disodium selenite [PMID 18175754]; tebuconazole [PMID 30458266]; testosterone undecanoate [PMID 19074003].